Organism: Homo sapiens

Regulation collected from pathway and interaction resources:
1. Signalling regulators without a cited paper, each inhibits [this gene product]: PHGDH [Wang]
2. ATF4 (Cyclic AMP-dependent transcription factor ATF-4) induces transcription of [this gene product] [ReMap, SIGNOR, DoRothEA confidence D; PMID 33384352]
3. YY1 (Transcriptional repressor protein YY1) induces transcription of [this gene product] [DoRothEA-A, ENCODE-proximal, HOCOMOCO, ORegAnno, DoRothEA confidence A; PMID 22951020]
4. Binding partners, no direction known: ATXN1 [HPRD, IntAct, SPIKE; PMID 16713569, 32814053]; LSM1 [HPRD, SPIKE; PMID 15231747, 16713569]

Intercellular roles and location: intracellular

Target: NARS1
Identifier: O43776
Protein name: Asparagine--tRNA ligase, cytoplasmic